Curated chemical-gene interactions, Comparative Toxicogenomics Database (part 1 of 2)
Organism: Mus musculus

The compound results in increased expression of mRNA:
- Ifng, Il12b, Il13, Il15, Il18, Il2, Il4 (PMID 12161283)
- Nanog, Otor, Pbld1, Prkn, Syt1 (PMID 33233951)
- Creb1, Drd1, Drd2, Grin2a (PMID 17434604)
- Gls2, Ptgs2, Slc1a5, Slc38a1 (PMID 33259821)
- Bdnf, Ntf3, Trpv1 (PMID 19904815)
- Epo (PMID 28373009)
- Ngf (PMID 15467352)
- Pomc (PMID 15196973)
- Prl2c2 (PMID 14514435)

The compound results in increased expression of protein:
- Casp3, Il1b, Nos2, Tnf (PMID 30395894)
- Ldha, Pdk1, Pkm (PMID 33259821)
- Ace, Agtr1a (PMID 36706861)
- Crh, Pomc (PMID 15196973)
- Ifng, Il4 (PMID 19042193)
- Bcl2 (PMID 16888403)
- Ccl2 (PMID 15003329)
- Il3ra (PMID 27339418)
- Kit (PMID 28373009)
- Ngf (PMID 15467352)
- Prdx3 (PMID 37584494)
- Th (PMID 15064152)

The compound results in decreased expression of protein:
- Ezh2, Foxo1, Prmt6, Sirt1, Suz12 (PMID 33233951)
- Ifng, Il2rb, Prf1 (PMID 24060340)
- Csf2ra, Epor (PMID 27339418)
- Il1b, Ngf (PMID 15003329)
- Csf2 (PMID 28373009)

The compound results in decreased expression of mRNA:
- Ddit4l, Ezh2, Foxo1, Gng3, Osr2, Prmt6, Ddi2, Sirt1, Suz12 (PMID 33233951)
- Ifng, Il2rb, Prf1 (PMID 24060340)

The compound affects the expression of protein:
- Ifng, Il10, Il4 (PMID 19422874)
- Casp3, Il1b (PMID 29315975)
- Kng1 (PMID 36706861)

The compound results in increased activity of protein:
- Casp3 (PMID 27339418)

The compound affects the activity of protein:
- Sord (PMID 29315975)

Interactions in context:
- Enalapril inhibits the reaction [the compound results in increased expression of ACE protein] (PMID 36706861)
- Enalapril inhibits the reaction [the compound results in increased expression of AGTR1 protein] (PMID 36706861)
- ALDH2 protein affects the reaction [[the compound affects the susceptibility to lipopolysaccharide, Escherichia coli O111 B4] which affects the activity of NOS2 protein] (PMID 37638564)
- ALDH2 protein affects the reaction [[the compound affects the susceptibility to lipopolysaccharide, Escherichia coli O111 B4] which affects the expression of HIF1A protein] (PMID 37638564)
- ALDH2 protein affects the reaction [[the compound affects the susceptibility to lipopolysaccharide, Escherichia coli O111 B4] which affects the expression of IL1B mRNA] (PMID 37638564)
- ALDH2 protein affects the reaction [[the compound affects the susceptibility to lipopolysaccharide, Escherichia coli O111 B4] which affects the expression of IL1B protein] (PMID 37638564)
- ALDH2 protein affects the reaction [[the compound affects the susceptibility to lipopolysaccharide, Escherichia coli O111 B4] which affects the expression of TNF mRNA] (PMID 37638564)
- ALDH2 protein affects the reaction [[the compound affects the susceptibility to lipopolysaccharide, Escherichia coli O111 B4] which affects the expression of TNF protein] (PMID 37638564)
- ALDH2 protein affects the reaction [[the compound affects the susceptibility to lipopolysaccharide, Escherichia coli O111 B4] which affects the secretion of IL1B protein] (PMID 37638564)
- ALDH2 protein affects the reaction [[the compound affects the susceptibility to lipopolysaccharide, Escherichia coli O111 B4] which affects the secretion of TNF protein] (PMID 37638564)
- ALDH2 protein affects the reaction [SYP-5 compound affects the reaction [[the compound affects the susceptibility to lipopolysaccharide, Escherichia coli O111 B4] which affects the expression of HIF1A protein]] (PMID 37638564)
- SYP-5 compound affects the reaction [ALDH2 protein affects the reaction [[the compound affects the susceptibility to lipopolysaccharide, Escherichia coli O111 B4] which affects the activity of NOS2 protein]] (PMID 37638564)
- SYP-5 compound affects the reaction [ALDH2 protein affects the reaction [[the compound affects the susceptibility to lipopolysaccharide, Escherichia coli O111 B4] which affects the secretion of IL1B protein]] (PMID 37638564)
- SYP-5 compound affects the reaction [ALDH2 protein affects the reaction [[the compound affects the susceptibility to lipopolysaccharide, Escherichia coli O111 B4] which affects the secretion of TNF protein]] (PMID 37638564)
- [Benzene co-treated with the compound] results in increased activity of CASP3 protein (PMID 27339418)
- epigallocatechin gallate inhibits the reaction [the compound results in increased expression of CASP3 protein] (PMID 30395894)
- Meloxicam affects the reaction [the compound affects the expression of CASP3 protein] (PMID 29315975)
- [Rutin co-treated with Meloxicam] affects the reaction [the compound affects the expression of CASP3 protein] (PMID 29315975)
- the compound promotes the reaction [Antigens, Dermatophagoides results in increased expression of CCL5 protein] (PMID 12435080)
- Dizocilpine Maleate inhibits the reaction [the compound results in increased expression of CREB1 mRNA] (PMID 17434604)
- [the compound co-treated with Benzene] results in decreased secretion of CSF2 protein (PMID 27339418)
- [Benzene co-treated with the compound] results in decreased expression of CSF2RA protein (PMID 27339418)
- [the compound co-treated with Benzene co-treated with Toluene co-treated with Xylenes] results in increased expression of CXCL15 protein (PMID 24733833)
- the compound promotes the reaction [ovalbumin-alum results in increased secretion of CXCL15 protein] (PMID 37105513)
- Dizocilpine Maleate inhibits the reaction [the compound results in increased expression of DRD1 mRNA] (PMID 17434604)
- Dizocilpine Maleate inhibits the reaction [the compound results in increased expression of DRD2 mRNA] (PMID 17434604)
- Benzene inhibits the reaction [the compound results in increased expression of EPO mRNA] (PMID 28373009)
- [Benzene co-treated with the compound] results in decreased expression of EPOR protein (PMID 27339418)
- [the compound co-treated with Benzene] results in increased expression of EPOR mRNA (PMID 27339418)
- Dizocilpine Maleate inhibits the reaction [the compound results in increased expression of GRIN2A mRNA] (PMID 17434604)
- [GSTT1 protein affects the metabolism of Methylene Chloride] which results in increased abundance of the compound (PMID 16765633)
- 2-amino-3-(4'-N,N-bis(2-chloroethyl)amino)phenylpropionic acid N-oxide inhibits the reaction [[the compound co-treated with lipopolysaccharide, E coli O55-B5] results in increased expression of HIF1A protein] (PMID 37105513)
- 3-(5'-hydroxymethyl-2'-furyl)-1-benzylindazole inhibits the reaction [the compound promotes the reaction [ovalbumin-alum results in increased expression of HIF1A mRNA]] (PMID 37105513)
- 3-(5'-hydroxymethyl-2'-furyl)-1-benzylindazole inhibits the reaction [the compound promotes the reaction [ovalbumin-alum results in increased expression of HIF1A protein]] (PMID 37105513)
- [the compound affects the susceptibility to lipopolysaccharide, Escherichia coli O111 B4] which affects the expression of HIF1A protein (PMID 37638564)
- [the compound co-treated with lipopolysaccharide, E coli O55-B5] results in increased expression of HIF1A protein (PMID 37105513)
- the compound promotes the reaction [ovalbumin-alum results in increased expression of HIF1A mRNA] (PMID 37105513)
- the compound promotes the reaction [ovalbumin-alum results in increased expression of HIF1A protein] (PMID 37105513)
- SYP-5 compound affects the reaction [[the compound affects the susceptibility to lipopolysaccharide, Escherichia coli O111 B4] which affects the expression of HIF1A protein] (PMID 37638564)
- 2-amino-3-(4'-N,N-bis(2-chloroethyl)amino)phenylpropionic acid N-oxide inhibits the reaction [[the compound co-treated with lipopolysaccharide, E coli O55-B5] results in increased expression of HK2 protein] (PMID 37105513)
- 3-(5'-hydroxymethyl-2'-furyl)-1-benzylindazole inhibits the reaction [the compound promotes the reaction [ovalbumin-alum results in increased expression of HK2 mRNA]] (PMID 37105513)
- [the compound co-treated with lipopolysaccharide, E coli O55-B5] results in increased expression of HK2 protein (PMID 37105513)
- the compound promotes the reaction [ovalbumin-alum results in increased expression of HK2 mRNA] (PMID 37105513)
- [the compound co-treated with epigallocatechin gallate] results in increased expression of HMOX1 protein (PMID 30395894)
- [the compound co-treated with Benzene co-treated with Toluene co-treated with Xylenes] results in decreased expression of IFNG (PMID 22863854)
- [the compound co-treated with diisononyl phthalate] promotes the reaction [OVAL protein results in decreased secretion of IFNG protein] (PMID 29758289)
- the compound promotes the reaction [Lipopolysaccharides results in increased expression of IFNG protein] (PMID 15003329)
- the compound promotes the reaction [ovalbumin-alum results in increased secretion of IL10 protein] (PMID 37105513)
- [the compound co-treated with diisononyl phthalate] promotes the reaction [OVAL protein results in increased secretion of IL13 protein] (PMID 29758289)
- dehydroxymethylepoxyquinomicin inhibits the reaction [[the compound co-treated with diisononyl phthalate] promotes the reaction [OVAL protein results in increased secretion of [IL17A protein binds to IL17F protein]]] (PMID 29758289)
- [the compound co-treated with diisononyl phthalate] promotes the reaction [OVAL protein results in increased secretion of [IL17A protein binds to IL17F protein]] (PMID 29758289)
- 2-amino-3-(4'-N,N-bis(2-chloroethyl)amino)phenylpropionic acid N-oxide inhibits the reaction [[the compound co-treated with lipopolysaccharide, E coli O55-B5] results in increased secretion of IL1B protein] (PMID 37105513)
- epigallocatechin gallate inhibits the reaction [the compound results in increased expression of IL1B protein] (PMID 30395894)
- [the compound affects the susceptibility to lipopolysaccharide, Escherichia coli O111 B4] which affects the expression of IL1B mRNA (PMID 37638564)
- [the compound affects the susceptibility to lipopolysaccharide, Escherichia coli O111 B4] which affects the expression of IL1B protein (PMID 37638564)
- [the compound affects the susceptibility to lipopolysaccharide, Escherichia coli O111 B4] which affects the secretion of IL1B protein (PMID 37638564)
- the compound promotes the reaction [ovalbumin-alum results in increased secretion of IL1B protein] (PMID 37105513)
- Meloxicam affects the reaction [the compound affects the expression of IL1B protein] (PMID 29315975)
- [Ovalbumin co-treated with the compound] results in increased expression of and results in increased secretion of IL1B protein (PMID 23671638)
- Rutin affects the reaction [the compound affects the expression of IL1B protein] (PMID 29315975)
- [Rutin co-treated with Meloxicam] affects the reaction [the compound affects the expression of IL1B protein] (PMID 29315975)
- SYP-5 compound affects the reaction [[the compound affects the susceptibility to lipopolysaccharide, Escherichia coli O111 B4] which affects the secretion of IL1B protein] (PMID 37638564)
- [the compound co-treated with Benzene] results in decreased secretion of IL3 protein (PMID 27339418)
- [the compound co-treated with Benzene] results in increased expression of IL3RA protein (PMID 27339418)
- 2-(1,3-dimethyl-2,6-dioxo-1,2,3,6-tetrahydro-7H-purin-7-yl)-N-(4-isopropylphenyl)acetamide inhibits the reaction [[Ovalbumin co-treated with the compound] results in increased expression of and results in increased secretion of IL4 protein] (PMID 23671638)
- capsazepine inhibits the reaction [[Ovalbumin co-treated with the compound] results in increased expression of and results in increased secretion of IL4 protein] (PMID 23671638)
- [the compound co-treated with diisononyl phthalate] promotes the reaction [OVAL protein results in increased secretion of IL4 protein] (PMID 29758289)
- [Ovalbumin co-treated with the compound] results in increased expression of and results in increased secretion of IL4 protein (PMID 23671638)
- [the compound co-treated with diisononyl phthalate] promotes the reaction [OVAL protein results in increased secretion of IL5 protein] (PMID 29758289)
- the compound promotes the reaction [Antigens, Dermatophagoides results in increased expression of IL5 protein] (PMID 12435080)
- dehydroxymethylepoxyquinomicin inhibits the reaction [[the compound co-treated with diisononyl phthalate] promotes the reaction [OVAL protein results in increased secretion of IL6 protein]] (PMID 29758289)
- [the compound co-treated with Benzene co-treated with Toluene co-treated with Xylenes] affects the expression of IL6 (PMID 22863854)
- [the compound co-treated with diisononyl phthalate] promotes the reaction [OVAL protein results in increased secretion of IL6 protein] (PMID 29758289)
- the compound promotes the reaction [ovalbumin-alum results in increased secretion of IL6 protein] (PMID 37105513)
- KIT gene mutant form results in decreased susceptibility to the compound (PMID 39992237)
- 2-amino-3-(4'-N,N-bis(2-chloroethyl)amino)phenylpropionic acid N-oxide inhibits the reaction [[the compound co-treated with lipopolysaccharide, E coli O55-B5] results in increased expression of LDHA protein] (PMID 37105513)
- 3-(5'-hydroxymethyl-2'-furyl)-1-benzylindazole inhibits the reaction [the compound promotes the reaction [ovalbumin-alum results in increased expression of LDHA mRNA]] (PMID 37105513)
- 3-(5'-hydroxymethyl-2'-furyl)-1-benzylindazole inhibits the reaction [the compound promotes the reaction [ovalbumin-alum results in increased expression of LDHA protein]] (PMID 37105513)
- [the compound co-treated with lipopolysaccharide, E coli O55-B5] results in increased expression of LDHA protein (PMID 37105513)
- the compound promotes the reaction [ovalbumin-alum results in increased expression of LDHA mRNA] (PMID 37105513)
- the compound promotes the reaction [ovalbumin-alum results in increased expression of LDHA protein] (PMID 37105513)
- [the compound co-treated with Benzene co-treated with Toluene co-treated with Xylenes] results in decreased expression of MIR1187 mRNA (PMID 24733833)
- [the compound co-treated with Benzene co-treated with Toluene co-treated with Xylenes] results in decreased expression of MIR122 mRNA (PMID 24733833)
- [the compound co-treated with Benzene co-treated with Toluene co-treated with Xylenes] results in increased expression of MIR125A mRNA (PMID 24733833)
- [the compound co-treated with Benzene co-treated with Toluene co-treated with Xylenes] results in decreased expression of MIR125B-2 mRNA (PMID 24733833)
- [the compound co-treated with Benzene co-treated with Toluene co-treated with Xylenes] results in decreased expression of MIR140 mRNA (PMID 24733833)
- [the compound co-treated with Benzene co-treated with Toluene co-treated with Xylenes] results in decreased expression of MIR142 mRNA (PMID 24733833)
- [the compound co-treated with Benzene co-treated with Toluene co-treated with Xylenes] results in decreased expression of MIR150 mRNA (PMID 24733833)
- [the compound co-treated with Benzene co-treated with Toluene co-treated with Xylenes] results in decreased expression of MIR30B mRNA (PMID 24733833)
- [the compound co-treated with Benzene co-treated with Toluene co-treated with Xylenes] results in decreased expression of MIR3472 mRNA (PMID 24733833)
- [the compound co-treated with Benzene co-treated with Toluene co-treated with Xylenes] results in decreased expression of MIR34B mRNA (PMID 24733833)
- [the compound co-treated with Benzene co-treated with Toluene co-treated with Xylenes] results in decreased expression of MIR34C mRNA (PMID 24733833)
- [the compound co-treated with Benzene co-treated with Toluene co-treated with Xylenes] results in decreased expression of MIR431 mRNA (PMID 24733833)
- [the compound co-treated with Benzene co-treated with Toluene co-treated with Xylenes] results in decreased expression of MIR99B mRNA (PMID 24733833)
- [the compound co-treated with Benzene co-treated with Toluene co-treated with Xylenes] results in decreased expression of MIRLET7A-1 mRNA (PMID 24733833)
- [the compound co-treated with epigallocatechin gallate] results in increased expression of NFE2L2 protein (PMID 30395894)
- 2-amino-3-(4'-N,N-bis(2-chloroethyl)amino)phenylpropionic acid N-oxide inhibits the reaction [[the compound co-treated with lipopolysaccharide, E coli O55-B5] results in increased expression of NOS2 protein] (PMID 37105513)
- 3-(5'-hydroxymethyl-2'-furyl)-1-benzylindazole inhibits the reaction [the compound promotes the reaction [ovalbumin-alum results in increased expression of NOS2 mRNA]] (PMID 37105513)
- 3-(5'-hydroxymethyl-2'-furyl)-1-benzylindazole inhibits the reaction [the compound promotes the reaction [ovalbumin-alum results in increased expression of NOS2 protein]] (PMID 37105513)
- epigallocatechin gallate inhibits the reaction [the compound results in increased expression of NOS2 protein] (PMID 30395894)
- [the compound affects the susceptibility to lipopolysaccharide, Escherichia coli O111 B4] which affects the activity of NOS2 protein (PMID 37638564)
- [the compound co-treated with lipopolysaccharide, E coli O55-B5] results in increased expression of NOS2 protein (PMID 37105513)
- the compound promotes the reaction [ovalbumin-alum results in increased expression of NOS2 mRNA] (PMID 37105513)
- the compound promotes the reaction [ovalbumin-alum results in increased expression of NOS2 protein] (PMID 37105513)
- SYP-5 compound affects the reaction [[the compound affects the susceptibility to lipopolysaccharide, Escherichia coli O111 B4] which affects the activity of NOS2 protein] (PMID 37638564)
- [Thiamethoxam metabolite results in decreased activity of NOS2 protein] which results in increased chemical synthesis of the compound (PMID 29197058)
- [the compound co-treated with epigallocatechin gallate] results in increased expression of NQO1 protein (PMID 30395894)
- [the compound co-treated with Benzene co-treated with Toluene co-treated with Xylenes] results in increased expression of NTF3 protein (PMID 22863854)
- dehydroxymethylepoxyquinomicin inhibits the reaction [[the compound co-treated with diisononyl phthalate] promotes the reaction [OVAL protein results in increased expression of TSLP protein]] (PMID 29758289)
- dehydroxymethylepoxyquinomicin inhibits the reaction [[the compound co-treated with diisononyl phthalate] promotes the reaction [OVAL protein results in increased phosphorylation of RELA protein]] (PMID 29758289)
- [the compound co-treated with diisononyl phthalate] promotes the reaction [OVAL protein results in increased expression of TSLP protein] (PMID 29758289)
- [the compound co-treated with diisononyl phthalate] promotes the reaction [OVAL protein results in increased phosphorylation of RELA protein] (PMID 29758289)
- Melatonin inhibits the reaction [[the compound co-treated with diisononyl phthalate] promotes the reaction [OVAL protein results in increased phosphorylation of RELA protein]] (PMID 29758289)
- PRKCZ protein alternative form results in increased susceptibility to the compound (PMID 27899695)
- [L-335677 binds to and results in decreased activity of PTGER1 protein] inhibits the reaction [Misoprostol results in increased susceptibility to the compound] (PMID 16360148)
- [L-335677 binds to and results in decreased activity of PTGER1 protein] which results in decreased susceptibility to the compound (PMID 16360148)
- [6-isopropoxy-9-oxoxanthene-2-carboxylic acid binds to and results in decreased activity of PTGER2 protein] inhibits the reaction [Misoprostol results in increased susceptibility to the compound] (PMID 16360148)
- [6-isopropoxy-9-oxoxanthene-2-carboxylic acid binds to and results in decreased activity of PTGER2 protein] which results in decreased susceptibility to the compound (PMID 16360148)
- [L-826266 binds to and results in decreased activity of PTGER3 protein] inhibits the reaction [Misoprostol results in decreased susceptibility to the compound] (PMID 16360148)
- [L-826266 binds to and results in decreased activity of PTGER3 protein] which results in decreased susceptibility to the compound (PMID 16360148)
- 2-amino-3-(4'-N,N-bis(2-chloroethyl)amino)phenylpropionic acid N-oxide inhibits the reaction [[the compound co-treated with lipopolysaccharide, E coli O55-B5] results in increased expression of SLC2A1 protein] (PMID 37105513)
- 3-(5'-hydroxymethyl-2'-furyl)-1-benzylindazole inhibits the reaction [the compound promotes the reaction [ovalbumin-alum results in increased expression of SLC2A1 mRNA]] (PMID 37105513)
- [the compound co-treated with lipopolysaccharide, E coli O55-B5] results in increased expression of SLC2A1 protein (PMID 37105513)
- the compound promotes the reaction [ovalbumin-alum results in increased expression of SLC2A1 mRNA] (PMID 37105513)
- Meloxicam inhibits the reaction [the compound affects the activity of SORD protein] (PMID 29315975)
- [Rutin co-treated with Meloxicam] inhibits the reaction [the compound affects the activity of SORD protein] (PMID 29315975)
- Rutin inhibits the reaction [the compound affects the activity of SORD protein] (PMID 29315975)
- 2-(1,3-dimethyl-2,6-dioxo-1,2,3,6-tetrahydro-7H-purin-7-yl)-N-(4-isopropylphenyl)acetamide inhibits the reaction [[Ovalbumin co-treated with the compound] results in increased expression of TAC1 protein] (PMID 23671638)
- capsazepine inhibits the reaction [[Ovalbumin co-treated with the compound] results in increased expression of TAC1 protein] (PMID 23671638)
- [the compound co-treated with Benzene co-treated with Toluene co-treated with Xylenes] results in decreased expression of TAC1 (PMID 22863854)
- [Ovalbumin co-treated with the compound] results in increased expression of TAC1 protein (PMID 23671638)
- epigallocatechin gallate inhibits the reaction [the compound results in increased expression of TNF protein] (PMID 30395894)
- [the compound affects the susceptibility to lipopolysaccharide, Escherichia coli O111 B4] which affects the expression of TNF mRNA (PMID 37638564)
- [the compound affects the susceptibility to lipopolysaccharide, Escherichia coli O111 B4] which affects the expression of TNF protein (PMID 37638564)
- [the compound affects the susceptibility to lipopolysaccharide, Escherichia coli O111 B4] which affects the secretion of TNF protein (PMID 37638564)
- the compound promotes the reaction [ovalbumin-alum results in increased secretion of TNF protein] (PMID 37105513)
- SYP-5 compound affects the reaction [[the compound affects the susceptibility to lipopolysaccharide, Escherichia coli O111 B4] which affects the secretion of TNF protein] (PMID 37638564)
- TRPA1 gene mutant form results in decreased susceptibility to the compound (PMID 39067042)

Effects on cell and tissue processes:
- epigallocatechin gallate inhibits the reaction [the compound affects adult behavior] (PMID 30395894)
- the compound affects adult behavior (PMID 30395894)
- the compound results in increased apoptotic process, in Bone Marrow, Cells, Cultured (PMID 37584494)
- PRDX3 protein affects the reaction [the compound results in increased apoptotic process], in Bone Marrow, Cells, Cultured (PMID 37584494)
- the compound results in increased behavioral response to chemical pain, in Foot (PMID 19027877, 29499192)
- [the compound results in increased behavioral response to chemical pain] which results in decreased abundance of anandamide, in Foot (PMID 19027877)
- [the compound results in increased behavioral response to chemical pain] which results in decreased abundance of glyceryl 2-arachidonate, in Foot (PMID 19027877)
- indole-3-guanylhydrazone hydrochloride inhibits the reaction [the compound results in increased behavioral response to chemical pain], in Foot (PMID 29499192)
- Morphine inhibits the reaction [the compound results in increased behavioral response to chemical pain], in Foot (PMID 29499192)
- OMDM 169 inhibits the reaction [[the compound results in increased behavioral response to chemical pain] which results in decreased abundance of glyceryl 2-arachidonate], in Foot (PMID 19027877)
- Apigenin inhibits the reaction [the compound results in increased behavioral response to formalin induced pain] (PMID 28422384)
- the compound results in increased behavioral response to formalin induced pain, in Foot (PMID 27899695)
- the compound results in increased behavioral response to formalin induced pain (PMID 15315263, 28422384)
- the compound results in increased behavioral response to formalin induced pain, in Body Regions (PMID 27277137)
- geraniol inhibits the reaction [the compound results in increased behavioral response to formalin induced pain], in Body Regions (PMID 27277137)
- Meloxicam inhibits the reaction [the compound results in increased behavioral response to formalin induced pain] (PMID 28422384)
- platycodin D inhibits the reaction [the compound results in increased behavioral response to formalin induced pain] (PMID 15315263)
- PRKCZ protein alternative form promotes the reaction [the compound results in increased behavioral response to formalin induced pain], in Foot (PMID 27899695)
- Silymarin inhibits the reaction [the compound results in increased behavioral response to formalin induced pain] (PMID 28422384)
- the compound results in increased behavioral response to pain, in Foot (PMID 30261224)
- Dichloroacetic Acid inhibits the reaction [the compound results in increased cell death], in Hippocampus, Cell Line (PMID 33259821)
- epigallocatechin gallate inhibits the reaction [the compound results in increased cell death], in CA1 Region, Hippocampal, Neurons (PMID 30395894)
- epigallocatechin gallate inhibits the reaction [the compound results in increased cell death], in Cerebral Cortex, Neurons (PMID 30395894)
- the compound results in increased cell death, in CA1 Region, Hippocampal, Neurons (PMID 30395894)
- the compound results in increased cell death, in Cerebral Cortex, Neurons (PMID 30395894)
- the compound results in increased cell death, in Hippocampus, Cell Line (PMID 33259821)
- Benzene promotes the reaction [the compound results in decreased cell population proliferation], in Erythroid Precursor Cells (PMID 27339418)
- the compound results in decreased cell population proliferation, in Erythroid Precursor Cells (PMID 27339418)

Compound: Formaldehyde (MeSH D005557)
